Pathway: dUMP biosynthesis
Organism: Acidovorax ebreus (strain TPSY) (Diaphorobacter sp. (strain TPSY))

Class: Pyrimidine metabolism

Sub-pathway: dUMP from dCTP (dUTP route)
Step 1 of 2: dCTP deaminase, gene dcd (Dtpsy_1050), UniProt B9MFG4, EC 3.5.4.13
  dCTP + H2O + H(+) = dUTP + NH4(+) [RHEA:22680]
  Function: Catalyzes the deamination of dCTP to dUTP.
  Evidence for the pathway: by sequence model
